EC 2.2.1.6: acetolactate synthase (BRENDA) (part 12 of 20)
Reaction: 2 pyruvate = 2-acetolactate + CO2

KM (continued):
- 2.76 mM for pyruvate (pH 7.5, 37°C, recombinant wild-type enzyme); Mycobacterium tuberculosis [Baig 2013]
- 2.76 mM for pyruvate (wild type enzyme, at pH 7.5 and 37°C); Mycobacterium tuberculosis [Baig 2013]
- 2.9 mM for pyruvate (fusion protein containing an N-terminal oligohistidine sequence on the large subunit); Escherichia coli [Hill 1997]
- 20 mM for pyruvate (37°C); Enterobacter cloacae [Kaushal 2003]
- 21 mM for pyruvate (mutant E60Q, pH 7.6, 37°C); Escherichia coli [Belenky 2012]
- 21.55 mM for pyruvate (mutant C411S, pH 7.5, 37°C); Nicotiana tabacum [Shin 2000]
- 22.6 mM for pyruvate; Serratia marcescens [Joo 1998]
- 24.6 mM for pyruvate (mutant enzyme H111R, at pH 6.8 and 37°C); Enterococcus faecalis [Lee 2015]
- 24.6 mM for pyruvate (pH 7.5, 37°C, recombinant mutant H111R); Enterococcus faecalis [Lee 2015]
- 25.5 mM for pyruvate (pH 7.5, 37°C, in the presence of 3.5 M KCl); Haloferax volcanii [Vyazmensky 2000]
- 26 mM for pyruvate (mutant M263A, pH 7.6, 37°C); Escherichia coli [Belenky 2012]
- 26.23 mM for pyruvate (mutant K299Q pH 7.5, 37°C); Nicotiana tabacum [Yoon 2002]
- 266.7 mM for pyruvate (mutant D374E/D375E, pH 7.5, 37°C); Nicotiana tabacum [Le 2005a]
- 28 mM for pyruvate (mutant E60A, pH 7.6, 37°C); Escherichia coli [Belenky 2012]
- 287.8 mM for pyruvate (mutant H351M, 37°C, pH 7.5); Nicotiana tabacum [Oh 2001]
- 29.5 mM for pyruvate (mutant Q110N, pH 7.6, 37°C); Escherichia coli [Vyazmensky 2011]
- 3 mM for pyruvate; Hordeum vulgare [Chong 1997]
- 3.2 mM for pyruvate; Neurospora crassa [Glatzer 1972]
- 3.33 mM for pyruvate (mutant S539A, pH not specified in the publication, temperature not specified in the publication); Nicotiana tabacum [Yoon 2010]
- 3.35 mM for pyruvate (mutant L89A, pH 7.5, 37°C); Mycobacterium tuberculosis [Choi 2010]
- 3.36 mM for pyruvate (mutant S167A, pH not specified in the publication, temperature not specified in the publication); Nicotiana tabacum [Yoon 2010]
- 3.6 mM for pyruvate (mutant D375E, pH 7.5, 37°C); Nicotiana tabacum [Le 2005a]
- 3.6 mM for pyruvate (mutant L476M/Q480W, pH 7.6, 37°C); Escherichia coli [Belenky 2012]
- 3.66 mM for pyruvate (pH 7.5, 37°C); Nicotiana tabacum [Lee 2002]
- 3.7 mM for pyruvate (pH 7.0, 30°C, sulfonylurea-susceptible biotype); Schoenoplectiella juncoides [Tanaka 2003]
- 3.89 mM for pyruvate (mutant F147A, pH 7.5, 37°C); Mycobacterium tuberculosis [Choi 2010]
- 3.93 mM for pyruvate; Saccharomyces cerevisiae [Poulsen 1989]
- 3.96 mM for pyruvate (at pH 6.5 and 37°C); Bacillus licheniformis [Huo 2018]
- 30.2 mM for pyruvate (mutant Q110A, pH 7.6, 37°C); Escherichia coli [Vyazmensky 2011]
- 30.58 mM for pyruvate (mutant enzyme E49A, pH and temperature not specified in the publication); Enterococcus faecalis [Lee 2013a]
- 30.58 mM for pyruvate (recombinant mutant E49A, pH and temperature not specified in the publication); Enterococcus faecalis [Lee 2013a]
- 300 mM for 2-oxobutanoate (wild-type, pH 7.6, 37°C); Escherichia coli [Steinmetz 2010]
- 31.2 mM for pyruvate (mutant enzyme Q112V, at pH 6.8 and 37°C); Enterococcus faecalis [Lee 2015]
- 31.2 mM for pyruvate (pH 7.5, 37°C, recombinant mutant Q112V); Enterococcus faecalis [Lee 2015]
- 337.3 mM for pyruvate (pH 7.5, mutant R376K); Nicotiana tabacum [Le 2005c]
- 36 mM for pyruvate (mutant D428E, 37°C, pH 7.6); Escherichia coli [Bar-Ilan 2001]
- 36 mM for pyruvate (mutant M250A with His-tag, pH 7.6, 37°C); Escherichia coli [Tittmann 2005]
- 36.6 mM for pyruvate (mutant enzyme H111F, at pH 6.8 and 37°C); Enterococcus faecalis [Lee 2015]
- 36.6 mM for pyruvate (pH 7.5, 37°C, recombinant mutant H111F); Enterococcus faecalis [Lee 2015]
- 38 mM for pyruvate (mutant R276K with His-tag, pH 7.6, 37°C); Escherichia coli [Tittmann 2005]
- 4 mM for pyruvate (37°C, reconstituted, recombinant holoenzyme); Escherichia coli [Vinogradov 2006]
- 4.15 mM for pyruvate (pH 7.6, 37°C); Escherichia coli [Pham 2010]
- 4.2 mM for pyruvate; Methanococcus maripaludis [Xing 1987]
- 4.34 mM for pyruvate (mutant enzyme Q411N, at pH 6.8 and 37°C); Enterococcus faecalis [Lee 2015]
- 4.34 mM for pyruvate (pH 7.5, 37°C, recombinant mutant Q411N); Enterococcus faecalis [Lee 2015]
- 4.5 mM for pyruvate; Cereibacter sphaeroides [Semeraro 1977]
- 4.58 mM for pyruvate (wild-type, pH not specified in the publication, temperature not specified in the publication); Nicotiana tabacum [Yoon 2010]
- 4.7 mM for pyruvate (mutant Q480W, pH 7.6, 37°C); Escherichia coli [Belenky 2012]
- 4.7 mM for pyruvate (mutant with a deleted C-terminal domain in the regulatory subunit IlvN, pH 7.3, 37°C); Corynebacterium glutamicum [Blombach 2009]
- 4.8 mM for pyruvate (37°C, recombinant holoenzyme); Escherichia coli [Vinogradov 2006]
- 4.8 mM for pyruvate (pH 7.4, 37°C, recombinant enzyme); Bacillus anthracis [Choi 2007b]
- 4.8 mM for pyruvate (wild-type, pH 7.6, 37°C); Escherichia coli [Belenky 2012]
- 4.94 mM for pyruvate (mutant W516R, pH 7.5, 37°C); Mycobacterium tuberculosis [Choi 2010]
- 40.4 mM for pyruvate (mutant Q110H pH 7.6, 37°C); Escherichia coli [Vyazmensky 2011]
- 466.7 mM for pyruvate (mutant enzyme P126V, at pH 7.5 and 37°C); Mycobacterium tuberculosis [Baig 2013]
- 466.7 mM for pyruvate (pH 7.5, 37°c, recombinant mutant P126V); Mycobacterium tuberculosis [Baig 2013]
- 475.9 mM for pyruvate (pH 7.5, mutant R372K); Nicotiana tabacum [Le 2005c]
- 5 mM for 2-oxobutanoate (at 2 mM pyruvate); Escherichia coli [Eoyang 1988]
- 5 mM for pyruvate; Zea mays [Singh 1988b]
- 5 mM for pyruvate (AHAS I); Zea mays [Singh 1988a]
- 5 mM for pyruvate (wild-type, 37°C, pH 7.6); Escherichia coli [Bar-Ilan 2001]
- 5.2 mM for pyruvate (wild-type, pH 7.6, 37°C); Escherichia coli [Tittmann 2005]
- 5.5 mM for pyruvate; Hordeum vulgare [Durner 1988]
- 5.6 mM for 2-oxobutanoate (wild-type, pH 7.3, 37°C); Corynebacterium glutamicum [Blombach 2009]
- 5.7 mM for pyruvate (mutant D374A, pH 7.5, 37°C); Nicotiana tabacum [Le 2005a]
- 5.8 mM for pyruvate (mutant R101A, pH 7.5, 37°C); Mycobacterium tuberculosis [Choi 2010]
- 50 mM for pyruvate; Lactococcus lactis [Snoep 1992]
- 50 mM for pyruvate (mutant R289K, pH 7.6, 37°C); Escherichia coli [Belenky 2012]
- 50 mM for pyruvate (wild-type, pH 7.3, 37°C, presence of 10 mM L-valine); Corynebacterium glutamicum [Blombach 2009]
- 54 mM for pyruvate (wild-type, pH 7.3, 37°C, presence of 10 mM L-isoleucine); Corynebacterium glutamicum [Blombach 2009]
- 55.8 mM for pyruvate (mutant D374A/D375A, pH 7.5, 37°C); Nicotiana tabacum [Le 2005a]
- 557.6 mM for pyruvate (mutant D374E, pH 7.5, 37°C); Nicotiana tabacum [Le 2005a]
- 6 mM for pyruvate (wild-type with His-tag, pH 7.6, 37°C); Escherichia coli [Tittmann 2005]
- 6.04 mM for pyruvate (mutant enzyme P126A, at pH 7.5 and 37°C); Mycobacterium tuberculosis [Baig 2013]
- 6.04 mM for pyruvate (pH 7.5, 37°c, recombinant mutant P126A); Mycobacterium tuberculosis [Baig 2013]
- 6.53 mM for pyruvate (pH 7.5, 37°C, recombinant wild-type enzyme); Nicotiana tabacum [Karim 2006]
- 6.6 mM for pyruvate (wild-type, pH 7.6, 37°C); Escherichia coli [Steinmetz 2010, Vyazmensky 2011]
- 6.8 mM for pyruvate; Methanococcus aeolicus [Xing 1994]
- 6.9 mM for 2-oxobutanoate (mutant with a deleted C-terminal domain in the regulatory subunit IlvN, pH 7.3, 37°C); Corynebacterium glutamicum [Blombach 2009]
- 65 mM for pyruvate (wild-type, pH 7.3, 37°C, presence of 10 mM L-leucine); Corynebacterium glutamicum [Blombach 2009]
- 7 mM for pyruvate (enzyme form II); Brassica napus [Bekkaoui 1993]
- 7 mM for pyruvate (mutant D428N, 37°C, pH 7.6); Escherichia coli [Bar-Ilan 2001]
- 7 mM for pyruvate (pH 7.6, isoenzyme AHAS III); Escherichia coli [Barak 1987]
- 7.1 mM for pyruvate (mutant E47A, pH 7.6, 37°C); Escherichia coli [Vyazmensky 2011]
- 7.3 mM for pyruvate (mutant E47Q, 37°C, pH 7.6); Escherichia coli [Bar-Ilan 2001]
- 7.3 mM for pyruvate (mutant V375I, pH 7.6, 37°C); Escherichia coli [Steinmetz 2010]
- 7.6 mM for pyruvate (isoenzyme III); Escherichia coli [DeFelice 1978]
- 7.7 mM for pyruvate (mutant E47A, 37°C, pH 7.6); Escherichia coli [Bar-Ilan 2001]
- 7.7 mM for pyruvate (mutant E47Q, pH 7.6, 37°C); Escherichia coli [Vyazmensky 2011]
- 7.8 mM for pyruvate (wild-type, pH 7.3, 37°C); Corynebacterium glutamicum [Blombach 2009]
- 7.82 mM for pyruvate (mutant S539F, pH not specified in the publication, temperature not specified in the publication); Nicotiana tabacum [Yoon 2010]
- 76.63 mM for pyruvate (mutantH351F, 37°C, pH 7.5); Nicotiana tabacum [Oh 2001]
- 8 mM for pyruvate (30°C, 120 ng protein in assay); Leuconostoc lactis [Carroll 1999]
- 8 mM for pyruvate (AHAS II); Zea mays [Singh 1988a]
- 8 mM for pyruvate (enzyme form I); Brassica napus [Bekkaoui 1993]
- 8 mM for pyruvate (mutant V477I, pH 7.6, 37°C); Escherichia coli [Belenky 2012]
- 8.01 mM for pyruvate (Km-value of the first active site); Arabidopsis thaliana [Chang 1997a]
- 8.31 mM for Hydroxypyruvate; Escherichia coli [Duggleby 2005]
- 8.36 mM for pyruvate (mutant S506R, pH not specified in the publication, temperature not specified in the publication); Nicotiana tabacum [Yoon 2010]
- 8.5 mM for pyruvate (wild type enzyme, at pH 7.5 and 20°C); Oryza sativa Indica Group [Piao 2018]
- 8.7 mM for pyruvate (mutant Q487A, pH 7.0, 37°C); Bacillus subtilis [Atsumi 2009]
- 8.8 mM for pyruvate (holoenzyme, pH 8.0, 60°C); Geobacillus stearothermophilus [Porat 2004]
- 8.8 mM for pyruvate (mutant enzyme S627N, at pH 7.5 and 20°C); Oryza sativa Indica Group [Piao 2018]
- 8.9 mM for pyruvate (mutant S27A, pH 7.5, 37°C); Mycobacterium tuberculosis [Choi 2010]
- 807.7 mM for pyruvate (mutant enzyme P126T, at pH 7.5 and 37°C); Mycobacterium tuberculosis [Baig 2013]
- 807.7 mM for pyruvate (pH 7.5, 37°c, recombinant mutant P126T); Mycobacterium tuberculosis [Baig 2013]
- 9 mM for pyruvate (mutant enzyme S627N, in the presence of imazamox, at pH 7.5 and 20°C); Oryza sativa Indica Group [Piao 2018]
- 9.1 mM for 2-oxobutanoate (mutant V375A, pH 7.6, 37°C); Escherichia coli [Steinmetz 2010]
- 9.2 mM for pyruvate (mutant DELTAW548, presence of chlorimuron-methyl, pH 7.5, 37°C); Oryza sativa Japonica Group [Fang 2020]
- 9.2 mM for pyruvate (pH 7.5, 37°C, recombinant enzyme); Haemophilus influenzae [Choi 2007a]
- 9.2 mM for pyruvate (wild-type, pH 7.5, 37°C); Oryza sativa Japonica Group [Fang 2020]
- 9.3 mM for pyruvate (mutant DELTAW548, presence of sulfometuron-methyl, pH 7.5, 37°C); Oryza sativa Japonica Group [Fang 2020]
- 9.4 mM for pyruvate (mutant DELTAW548, pH 7.5, 37°C); Oryza sativa Japonica Group [Fang 2020]
- 9.4 mM for pyruvate (mutant DELTAW548, presence of flucarbazone-sodium, pH 7.5, 37°C); Oryza sativa Japonica Group [Fang 2020]
- 9.4 mM for pyruvate (mutant DELTAW548, presence of rimsulfuron, pH 7.5, 37°C); Oryza sativa Japonica Group [Fang 2020]
- 959.5 mM for pyruvate (mutant H351Q, 37°C, pH 7.5); Nicotiana tabacum [Oh 2001]

kcat:
- 0.0026 s-1 for pyruvate (mutant enzyme E85A, at pH 7.5 and 37°C); Mycobacterium tuberculosis [Baig 2014]
- 0.0026 s-1 for pyruvate (pH 7.5, 37°C, recombinant His6-tagged mutant E85A); Mycobacterium tuberculosis [Baig 2014]
- 0.028 s-1 for pyruvate (mutant DELTA598, 37°C, pH 7.4); Nicotiana tabacum [Kim 2004]
- 0.038 s-1 for pyruvate (pH 7.5, 37°C, recombinant His6-tagged mutant E85Q); Mycobacterium tuberculosis [Baig 2014]
- 0.0384 s-1 for pyruvate (mutant enzyme E85Q, at pH 7.5 and 37°C); Mycobacterium tuberculosis [Baig 2014]
- 0.046 s-1 for pyruvate (mutant enzyme H84A, at pH 7.5 and 37°C); Mycobacterium tuberculosis [Baig 2014]
- 0.05 s-1 for pyruvate (pH 7.5, 37°C, recombinant His6-tagged mutant H84A); Mycobacterium tuberculosis [Baig 2014]
- 0.071 s-1 for pyruvate (pH 7.5, 37°C, recombinant His6-tagged mutant E85D); Mycobacterium tuberculosis [Baig 2014]
- 0.0712 s-1 for pyruvate (mutant enzyme E85D, at pH 7.5 and 37°C); Mycobacterium tuberculosis [Baig 2014]
- 0.08 s-1 for pyruvate (mutant enzyme Q112E, at pH 6.8 and 37°C); Enterococcus faecalis [Lee 2015]
- 0.08 s-1 for pyruvate (mutant enzyme Q112V, at pH 6.8 and 37°C); Enterococcus faecalis [Lee 2015]
- 0.08 s-1 for pyruvate (pH 7.5, 37°C, recombinant mutant Q112E); Enterococcus faecalis [Lee 2015]
- 0.08 s-1 for pyruvate (pH 7.5, 37°C, recombinant mutant Q112V); Enterococcus faecalis [Lee 2015]
- 0.097 s-1 for pyruvate (mutant DELTA567-582, 37°C, pH 7.4); Nicotiana tabacum [Kim 2004]
- 0.104 s-1 for pyruvate (mutant DELTA630, 37°C, pH 7.4); Nicotiana tabacum [Kim 2004]
- 0.164 s-1 for pyruvate (mutant enzyme P126V, at pH 7.5 and 37°C); Mycobacterium tuberculosis [Baig 2013]
- 0.164 s-1 for pyruvate (pH 7.5, 37°c, recombinant mutant P126V); Mycobacterium tuberculosis [Baig 2013]
- 0.165 s-1 for pyruvate (mutant enzyme P126A, at pH 7.5 and 37°C); Mycobacterium tuberculosis [Baig 2013]
- 0.165 s-1 for pyruvate (pH 7.5, 37°c, recombinant mutant P126A); Mycobacterium tuberculosis [Baig 2013]
- 0.166 s-1 for pyruvate (mutant enzyme P126T, at pH 7.5 and 37°C); Mycobacterium tuberculosis [Baig 2013]
- 0.166 s-1 for pyruvate (pH 7.5, 37°c, recombinant mutant P126T); Mycobacterium tuberculosis [Baig 2013]
- 0.21 s-1 for pyruvate (pH 7.5, 37°C, recombinant His6-tagged mutant H84T); Mycobacterium tuberculosis [Baig 2014]
- 0.212 s-1 for pyruvate (mutant enzyme H84T, at pH 7.5 and 37°C); Mycobacterium tuberculosis [Baig 2014]
- 0.22 s-1 for pyruvate (mutant enzyme Q112N, at pH 6.8 and 37°C); Enterococcus faecalis [Lee 2015]
- 0.22 s-1 for pyruvate (pH 7.5, 37°C, recombinant mutant Q112N); Enterococcus faecalis [Lee 2015]
- 0.25 s-1 for pyruvate (mutant enzyme Q86A, at pH 7.5 and 37°C); Mycobacterium tuberculosis [Baig 2014]
- 0.25 s-1 for pyruvate (pH 7.5, 37°C, recombinant His6-tagged mutant Q86A); Mycobacterium tuberculosis [Baig 2014]
- 0.4 s-1 for pyruvate (mutant Q110E, pH 7.6, 37°C); Escherichia coli [Vyazmensky 2011]
- 0.49 s-1 for pyruvate (mutant enzyme H111F, at pH 6.8 and 37°C); Enterococcus faecalis [Lee 2015]
- 0.49 s-1 for pyruvate (pH 7.5, 37°C, recombinant mutant H111F); Enterococcus faecalis [Lee 2015]
- 1.6 s-1 for pyruvate (mutant E47Q, pH 7.6, 37°C); Escherichia coli [Vyazmensky 2011]
- 1.6 s-1 for pyruvate (mutant Q110H pH 7.6, 37°C); Escherichia coli [Vyazmensky 2011]
- 11 s-1 for pyruvate (mutant Q487G, pH 7.0, 37°C); Bacillus subtilis [Atsumi 2009]
- 11 s-1 for pyruvate (mutant Q487S, pH 7.0, 37°C); Bacillus subtilis [Atsumi 2009]
- 11.9 s-1 for 2-oxobutanoate (mutant V375A, pH 7.6, 37°C); Escherichia coli [Steinmetz 2010]
- 121 s-1 for pyruvate (wild-type, pH 7.0, 37°C); Bacillus subtilis [Atsumi 2009]
- 13.9 s-1 for pyruvate (mutant W464L with His-tag, pH 7.6, 37°C); Escherichia coli [Tittmann 2005]
- 15 s-1 for pyruvate (mutant Q480W, pH 7.6, 37°C); Escherichia coli [Belenky 2012]
- 15.9 s-1 for pyruvate (mutant enzyme Q411N, at pH 6.8 and 37°C); Enterococcus faecalis [Lee 2015]
- 15.9 s-1 for pyruvate (pH 7.5, 37°C, recombinant mutant Q411N); Enterococcus faecalis [Lee 2015]
- 16.1 s-1 for pyruvate (pH 7.5, 37°C, recombinant wild-type enzyme); Nicotiana tabacum [Karim 2006]
- 19.8 s-1 for pyruvate (wild-type with His-tag, pH 7.6, 37°C); Escherichia coli [Tittmann 2005]
- 2 s-1 for pyruvate (mutant C83T, pH 7.6, 37°C); Escherichia coli [Belenky 2012]
- 2 s-1 for pyruvate (mutant E60A, pH 7.6, 37°C); Escherichia coli [Belenky 2012]
- 2 s-1 for pyruvate (mutant E60Q, pH 7.6, 37°C); Escherichia coli [Belenky 2012]
- 2.32 s-1 for pyruvate (wild-type, 37°C, pH 7.4); Nicotiana tabacum [Kim 2004]
- 2.7 s-1 for pyruvate (mutant E47A, pH 7.6, 37°C); Escherichia coli [Vyazmensky 2011]
- 2.7 s-1 for pyruvate (mutant Q110A, pH 7.6, 37°C); Escherichia coli [Vyazmensky 2011]
- 2.88 s-1 for pyruvate (mutant enzyme Q411E, at pH 6.8 and 37°C); Enterococcus faecalis [Lee 2015]
- 2.88 s-1 for pyruvate (pH 7.5, 37°C, recombinant mutant Q411E); Enterococcus faecalis [Lee 2015]
- 20 s-1 for pyruvate (mutant C83A, pH 7.6, 37°C); Escherichia coli [Belenky 2012]
- 23 s-1 for pyruvate (mutant C83S, pH 7.6, 37°C); Escherichia coli [Belenky 2012]
- 23.3 s-1 for pyruvate (wild-type, pH 7.6, 37°C); Escherichia coli [Tittmann 2005]
- 25 s-1 for pyruvate (mutant L476M/Q480W, pH 7.6, 37°C); Escherichia coli [Belenky 2012]
- 26.6 s-1 for pyruvate (mutant V375I, pH 7.6, 37°C); Escherichia coli [Steinmetz 2010]
- 28.6 s-1 for pyruvate (mutant enzyme H111R, at pH 6.8 and 37°C); Enterococcus faecalis [Lee 2015]
- 28.6 s-1 for pyruvate (pH 7.5, 37°C, recombinant mutant H111R); Enterococcus faecalis [Lee 2015]
- 3.03 s-1 for pyruvate (mutant M250A with His-tag, pH 7.6, 37°C); Escherichia coli [Tittmann 2005]
- 3.19 s-1 for pyruvate (catalytic subunit); Mycobacterium tuberculosis [Choi 2006]
- 3.196 s-1 for pyruvate (pH 7.5, 37°C, recombinant wild-type enzyme); Mycobacterium tuberculosis [Baig 2013]
- 3.196 s-1 for pyruvate (wild type enzyme, at pH 7.5 and 37°C); Mycobacterium tuberculosis [Baig 2013, Baig 2014]
- 3.2 s-1 for pyruvate (pH 7.5, 37°C, recombinant His6-tagged wild-type enzyme); Mycobacterium tuberculosis [Baig 2014]
- 3.27 s-1 for pyruvate (mutant R276K with His-tag, pH 7.6, 37°C); Escherichia coli [Tittmann 2005]
- 3.3 s-1 for 2-oxobutanoate (wild-type, pH 7.6, 37°C); Escherichia coli [Steinmetz 2010]
- 3.7 s-1 for pyruvate (mutant enzyme S627N, in the presence of imazethapyr, at pH 7.5 and 20°C); Oryza sativa Indica Group [Piao 2018]
- 3.9 s-1 for pyruvate (mutant F109M, pH 7.6, 37°C); Escherichia coli [Steinmetz 2010]
- 4.1 s-1 for pyruvate (mutant enzyme S627N, in the presence of imazamox, at pH 7.5 and 20°C); Oryza sativa Indica Group [Piao 2018]
- 4.5 s-1 for pyruvate (wild type enzyme, at pH 7.5 and 20°C); Oryza sativa Indica Group [Piao 2018]
- 4.6 s-1 for pyruvate (mutant enzyme S627N, at pH 7.5 and 20°C); Oryza sativa Indica Group [Piao 2018]
- 40.3 s-1 for pyruvate (wild-type, pH 7.6, 37°C); Escherichia coli [Steinmetz 2010, Vyazmensky 2011]
- 47.4 s-1 for pyruvate (fusion protein containing an N-terminal oligohistidine sequence on the large subunit); Escherichia coli [Hill 1997]
- 5.1 s-1 for pyruvate (mutant DELTAW548, presence of imazethapyr, pH 7.5, 37°C); Oryza sativa Japonica Group [Fang 2020]
- 5.28 s-1 for pyruvate (pH 7.5, 37°C, recombinant wild-type enzyme); Enterococcus faecalis [Lee 2015]
- 5.28 s-1 for pyruvate (wild type enzyme, at pH 6.8 and 37°C); Enterococcus faecalis [Lee 2015]
- 5.3 s-1 for pyruvate (at pH 6.8 and 37°C); Enterococcus faecalis [Lee 2013b]
- 5.4 s-1 for pyruvate (pH 7.5, 37°C, recombinant mutant W573F); Nicotiana tabacum [Karim 2006]
- 5.47 s-1 for Hydroxypyruvate; Escherichia coli [Duggleby 2005]
- 5.8 s-1 for pyruvate (mutant DELTAW548, presence of bispyribac-sodium, pH 7.5, 37°C); Oryza sativa Japonica Group [Fang 2020]
- 5.8 s-1 for pyruvate (mutant Q110N, pH 7.6, 37°C); Escherichia coli [Vyazmensky 2011]
- 5.9 s-1 for pyruvate (mutant DELTAW548, presence of flucarbazone-sodium, pH 7.5, 37°C); Oryza sativa Japonica Group [Fang 2020]
- 514 s-1 for pyruvate (at pH 6.5 and 37°C); Bacillus licheniformis [Huo 2018]
- 58 s-1 for pyruvate (mutant Q487A, pH 7.0, 37°C); Bacillus subtilis [Atsumi 2009]
- 6 s-1 for pyruvate (mutant R289Q, pH 7.6, 37°C); Escherichia coli [Belenky 2012]
- 6.5 s-1 for pyruvate (mutant DELTAW548, presence of chlorimuron-methyl, pH 7.5, 37°C); Oryza sativa Japonica Group [Fang 2020]
- 6.5 s-1 for pyruvate (mutant DELTAW548, presence of rimsulfuron, pH 7.5, 37°C); Oryza sativa Japonica Group [Fang 2020]
- 6.6 s-1 for pyruvate (mutant DELTAW548, pH 7.5, 37°C); Oryza sativa Japonica Group [Fang 2020]
- 6.6 s-1 for pyruvate (mutant DELTAW548, presence of sulfometuron-methyl, pH 7.5, 37°C); Oryza sativa Japonica Group [Fang 2020]
- 6.7 s-1 for pyruvate (wild-type, pH 7.5, 37°C); Oryza sativa Japonica Group [Fang 2020]
- 62 s-1 for pyruvate (mutant M263A, pH 7.6, 37°C); Escherichia coli [Belenky 2012]
- 65 s-1 for pyruvate (mutant L476M, pH 7.6, 37°C); Escherichia coli [Belenky 2012]
- 66.7 s-1 for pyruvate (native enzyme); Escherichia coli [Hill 1997]
- 71 s-1 for pyruvate (wild-type, pH 7.6, 37°C); Escherichia coli [Belenky 2012]
- 8 s-1 for pyruvate (mutant V391A, pH 7.6, 37°C); Escherichia coli [Belenky 2012]
- 8.8 s-1 for pyruvate (wild type enzyme, at pH 7.5 and 20°C); Oryza sativa Indica Group [Piao 2018]
- 86 s-1 for pyruvate (mutant R289K, pH 7.6, 37°C); Escherichia coli [Belenky 2012]
- 9 s-1 for pyruvate (mutant V477I, pH 7.6, 37°C); Escherichia coli [Belenky 2012]
- 9.6 s-1 for pyruvate (mutant V375A, pH 7.6, 37°C); Escherichia coli [Steinmetz 2010]
- 98 s-1 for pyruvate (at pH 7.0 and 80°C); Thermotoga maritima [Eram 2015]
- 98 s-1 for pyruvate (pH 7.0, 80°C); Thermotoga maritima [Eram 2015]
- 98 s-1 for pyruvate (pH 7.0, 85°C, recombinant catalytic subunit); Thermotoga maritima [Eram 2015]

References:
[Singh 1988a] Singh, B.K.; Stidham, M.A.; Shaner, D.L. Separation and characterization of two forms of acetohydroxy acid synthase from black mexican sweet corn cells (1988), J. Chromatogr., 444, 251-261.
[Singh 1988b] Singh, B.K.; Stidham, M.A.; Shaner, D.L. Assay of acetohydroxyacid synthase (1988), Anal. Biochem., 171, 173-179.
[Xing 1987] Xing, R.; Whitman, W.B. Sulfometuron methyl-sensitive and -resistant acetolactate synthases of the archaebacteria Methanococcus spp. (1987), J. Bacteriol., 169, 4486-4492.
[Barak 1987] Barak, Z.; Chipman, D.M.; Gollop, N. Physiological implications of the specificity of acetohydroxy acid synthase isozymes of enteric bacteria (1987), J. Bacteriol., 169, 3750-3756.
[Semeraro 1977] Semeraro, R.J.; Wixom, R.L. Studies in valine biosynthesis. X. The acetolactate synthase from Rhodopseudomonas spheroides (1977), Microbios, 20, 7-14.
[DeFelice 1978] DeFelice, M.; Squires, C.; Levinthal, M. A comparative study of the acetohydroxy acid synthase isoenzymes of Escherichia coli K-12 (1978), Biochim. Biophys. Acta, 541, 9-17.
[Glatzer 1972] Glatzer, L.; Eakin, E.; Wagner, R.P. Acetohydroxy acid synthetase with a pH optimum of 7.5 from Neurospora crassa mitochondria: characterization and partial purification (1972), J. Bacteriol., 112, 453-464.
[Chang 1997a] Chang, A.K.; Duggleby, R.G. Expression, purification and characterization of Arabidopsis thaliana acetohydroxyacid synthase (1997), Biochem. J., 327, 161-169.
[Hill 1997] Hill, C.H.; Pang, S.S.; Duggleby, R.G. Purification of Escherichia coli acetohydroxyacid synthase isoenzyme II and reconstitution of active enzyme from its individual pure subunits (1997), Biochem. J., 327, 891-898.
[Bekkaoui 1993] Bekkaoui, F.; Schorr, P.; Crosby, W.L. Acetolactate synthase from Brassica napus: immunological characterization and quarternary structure of the native enzyme (1993), Physiol. Plant., 88, 475-484.
[Durner 1988] Durner, J.; Böger, P. Acetolactate synthase from barley (Hordeum vulgare L.): purification and partial characterization (1988), Z. Naturforsch. C, 43, 850-856.
[Joo 1998] Joo, H.S.; Kim, S.S. Purification and characterization of the catabolic alpha-acetolactate synthase from Serratia marcescens (1998), J. Biochem. Mol. Biol., 31, 37-43.
[Poulsen 1989] Poulsen, C.; Stougaard, P. Purification and properties of Saccharomyces cerevisiae acetolactate synthase from recombinant Escherichia coli (1989), Eur. J. Biochem., 185, 433-439.
[Chong 1997] Chong, C.K.; Chang, S.I.; Choi, J.D. Purification and characterization of acetolactate synthase from barley (1997), J. Biochem. Mol. Biol., 30, 274-279.
[Eoyang 1988] Eoyang, L.; Silverman, P.M. Purification and assays of acetolactate synthase I from Escherichia coli K-12 (1988), Methods Enzymol., 166, 435-445.
[Xing 1994] Xing, R.; Whitman, W.B. Purification and characterization of the oxygen-sensitive acetohydroxy acid synthase from the archaebacterium Methanococcus aeolicus (1994), J. Bacteriol., 176, 1207-1213.
[Snoep 1992] Snoep, J.L.; Teixeira de Mattos, M.J.; Starrenburg, M.J.C.; Hugenholtz, J. Isolation, characterization, and physiological role of the pyruvate dehydrogenase complex and alpha-acetolactate synthase of Lactococcus lactis subsp. lactis bv. diacetylactis (1992), J. Bacteriol., 174, 4838.-4841.
[Shin 2000] Shin, H.J.; Chong, C.K.; Chang, S.I.; Choi, J.D. Structural and functional role of cysteinyl residues in tobacco acetolactate synthase (2000), Biochem. Biophys. Res. Commun., 271, 801-806.
[Oh 2001] Oh, K.J.; Park, E.J.; Yoon, M.Y.; Han, T.R.; Choi, J.D. Roles of histidine residues in tobacco acetolactate synthase (2001), Biochem. Biophys. Res. Commun., 282, 1237-1243.
[Yoon 2002] Yoon, T.Y.; Chung, S.M.; Chang, S.I.; Yoon, M.Y.; Hahn, T.R.; Choi, J.D. Roles of lysine 219 and 255 residues in tobacco acetolactate synthase (2002), Biochem. Biophys. Res. Commun., 293, 433-439.
[Kim 2004] Kim, J.; Beak, D.G.; Kim, Y.T.; Choi, J.D.; Yoon, M.Y. Effects of deletions at the C-terminus of tobacco acetohydroxyacid synthase on the enzyme activity and cofactor binding (2004), Biochem. J., 384, 59-68.
[Bar-Ilan 2001] Bar-Ilan, A.; Balan, V.; Tittmann, K.; Golbik, R.; Vyazmensky, M.; Hubner, G.; Barak, Z.; Chipman, D.M. Binding and activation of thiamin diphosphate in acetohydroxyacid synthase (2001), Biochemistry, 40, 11946-11954.
[Le 2005a] Le, D.T.; Yoon, M.Y.; Tae Kim, Y.; Choi, J.D. Two consecutive aspartic acid residues conferring herbicide resistance in tobacco acetohydroxy acid synthase (2005), Biochim. Biophys. Acta, 1749, 103-112.
[Lee 2002] Lee, B.W.; Choi, J.D.; Yoon, M.Y. Steady-state kinetics of the recombinant acetohydroxy acid synthase from tobacco (2002), Bull. Korean Chem. Soc., 23, 765-768.
[Carroll 1999] Carroll, N.M.; Ross, R.P.; Kelly, S.M.; Price, N.C.; Sheehan, D.; Cogan, T.M. Characterization of recombinant acetolactate synthase from Leuconostoc lactis NCW1 (1999), Enzyme Microb. Technol., 25, 61-67.
[Duggleby 2005] Duggleby, R.G. Suicide inhibition of acetohydroxyacid synthase by hydroxypyruvate (2005), J. Enzyme Inhib. Med. Chem., 20, 1-4.
[Tanaka 2003] Tanaka, Y. Properties of acetolactate synthase from sulfonylurea-resistant Scirpus juncoides Roxb. var. ohwianus T. Koyama (2003), Pestic. Biochem. Physiol., 77, 147-153.
[Tittmann 2005] Tittmann, K.; Vyazmensky, M.; Hubner, G.; Barak, Z.; Chipman, D.M. The carboligation reaction of acetohydroxyacid synthase II: steady-state intermediate distributions in wild type and mutants by NMR (2005), Proc. Natl. Acad. Sci. USA, 102, 553-558.
[Kaushal 2003] Kaushal, A.; Pabbi, S.; Sharma, P. Characterization of 2,3-butanediol-forming and valine-sensitive alpha-acetolactate synthase of Enterobacter cloacae (2003), World J. Microbiol. Biotechnol., 19, 487-493.
[Vinogradov 2006] Vinogradov, V.; Vyazmensky, M.; Engel, S.; Belenky, I.; Kaplun, A.; Kryukov, O.; Barak, Z.; Chipman, D.M. Acetohydroxyacid synthase isozyme I from Escherichia coli has unique catalytic and regulatory properties (2006), Biochim. Biophys. Acta, 1760, 356-363.
[Choi 2006] Choi, K.; Noh, K.M.; Choi, J.; Park, J.; Won, H.; Kim, J.; Kim, J.; Yoon, M. Sulfonylurea is a non-competitive inhibitor of acetohydroxyacid synthase from Mycobacterium tuberculosis (2006), Bull. Korean Chem. Soc., 27, 1697-1700.
[Karim 2006] Karim, M.; Shim, M.; Kim, J.; Choi, K.; Kim, J.; Choi, J.; Yoon, M. The catalytic role of the W573 in the mobile loop of recombinant acetohydroxyacid synthase from tobacco (2006), Bull. Korean Chem. Soc., 27, 549-555.
[Le 2005c] Le, D.T.; Yoon, M.Y.; Kim, Y.T.; Choi, J.D. Roles of three well-conserved arginine residues in mediating the catalytic activity of tobacco acetohydroxy acid synthase (2005), J. Biochem., 138, 35-40.
[Blombach 2009] Blombach, B.; Hans, S.; Bathe, B.; Eikmanns, B.J. Acetohydroxyacid synthase, a novel target for improvement of L-lysine production by Corynebacterium glutamicum (2009), Appl. Environ. Microbiol., 75, 419-427.
[Atsumi 2009] Atsumi, S.; Li, Z.; Liao, J.C. Acetolactate synthase from Bacillus subtilis serves as a 2-ketoisovalerate decarboxylase for isobutanol biosynthesis in Escherichia coli (2009), Appl. Environ. Microbiol., 75, 6306-6311.
[Choi 2007a] Choi, K.J.; Noh, K.M.; Kim, D.E.; Ha, B.H.; Kim, E.E.; Yoon, M.Y. Identification of the catalytic subunit of acetohydroxyacid synthase in Haemophilus influenzae and its potent inhibitors (2007), Arch. Biochem. Biophys., 466, 24-30.
[Choi 2007b] Choi, K.; Pham, C.N.; Jung, H.; Han, S.; Choi, J.; Kim, J.; Yoon, M. Expression of acetohydroxyacid synthase from Bacillus anthracis and its potent inhibitors (2007), Bull. Korean Chem. Soc., 28, 1109-1113.
[Steinmetz 2010] Steinmetz, A.; Vyazmensky, M.; Meyer, D.; Barak, Z.E.; Golbik, R.; Chipman, D.M.; Tittmann, K. Valine 375 and phenylalanine 109 confer affinity and specificity for pyruvate as donor substrate in acetohydroxy acid synthase isozyme II from Escherichia coli (2010), Biochemistry, 49, 5188-5199.
[Vyazmensky 2011] Vyazmensky, M.; Steinmetz, A.; Meyer, D.; Golbik, R.; Barak, Z.; Tittmann, K.; Chipman, D.M. Significant catalytic roles for Glu47 and Gln 110 in all four of the C-C bond-making and -breaking steps of the reactions of acetohydroxyacid synthase II (2011), Biochemistry, 50, 3250-3260.
[Yoon 2010] Yoon, M.; Gedi, V.; Kim, J.; Park, Y.; Kim, D.; Park, E.; Choi, J. Structural and functional evaluation of three well-conserved serine residues in tobacco acetohydroxyacid synthase (2010), Biochimie, 92, 65-70.
[Pham 2010] Pham, N.C.; Moon, J.Y.; Cho, J.H.; Lee, S.J.; Park, J.S.; Kim, D.E.; Park, Y.; Yoon, M.Y. Characterization of acetohydroxyacid synthase I from Escherichia coli K-12 and identification of its inhibitors (2010), Biosci. Biotechnol. Biochem., 74, 2281-2286.
[Choi 2010] Choi, J.; Gedi, V.; Pham, C.; Ryu, K.; Lee, H.; Kim, G.; Yoon, M. Site-directed mutagenesis of catalytic and regulatory subunits of Mycobacterium tuberculosis acetohydroxyacid synthase (2010), Enzyme Microb. Technol., 46, 304-308.
[Belenky 2012] Belenky, I.; Steinmetz, A.; Vyazmensky, M.; Barak, Z.; Tittmann, K.; Chipman, D.M. Many of the functional differences between acetohydroxyacid synthase (AHAS) isozyme I and other AHASs are a result of the rapid formation and breakdown of the covalent acetolactate-thiamin diphosphate adduct in AHAS I (2012), FEBS J., 279, 1967-1979.
[Vyazmensky 2000] Vyazmensky, M.; Barak, Z.; Chipman, D.M., Eichler, J. Characterization of acetohydroxy acid synthase activity in the archaeon Haloferax volcanii (2000), Comp. Biochem. Physiol. B Biochem. Mol. Biol., 125, 205-210.
[Eram 2015] Eram, M.; Sarafuddin, B.; Gong, F.; Ma, K. Characterization of acetohydroxyacid synthase from the hyperthermophilic bacterium (2015), Biochem. Biophys. Rep., 4, 89-97.
[Lee 2013a] Lee, M.; Lee, S.; Cho, J.; Ryu, S.; Koo, B.; Yoon, M. Role of a highly conserved and catalytically important glutamate-49 in the Enterococcus faecalis acetolactate synthase (2013), Bull. Korean Chem. Soc., 34, 669-672.
[Lee 2013b] Lee, S.; Kim, J.; La, I.; Kim, S.; Yoon, M. Characterization of recombinant FAD-independent catabolic acetolactate synthase from Enterococcus faecalis V583 (2013), Enzyme Microb. Technol., 52, 54-59.
[Baig 2013] Baig, I.A.; Gedi, V.; Lee, S.C.; Koh, S.H.; Yoon, M.Y. Role of a highly conserved proline-126 in ThDP binding of Mycobacterium tuberculosis acetohydroxyacid synthase (2013), Enzyme Microb. Technol., 53, 243-249.
[Baig 2014] Baig, I.A.; Moon, J.Y.; Kim, M.S.; Koo, B.S.; Yoon, M.Y. Structural and functional significance of the highly-conserved residues in Mycobacterium tuberculosis acetohydroxyacid synthase (2014), Enzyme Microb. Technol., 58-59, 52-59.
[Lee 2015] Lee, S.C.; Jung, I.P.; Baig, I.A.; Chien, P.N.; La, I.J.; Yoon, M.Y. Mutational analysis of critical residues of FAD-independent catabolic acetolactate synthase from Enterococcus faecalis V583 (2015), Int. J. Biol. Macromol., 72, 104-109.
[Porat 2004] Porat, I.; Vinogradov, M.; Vyazmensky, M.; Lu, C.D.; Chipman, D.M.; Abdelal, A.T.; Barak, Z. Cloning and characterization of acetohydroxyacid synthase from Bacillus stearothermophilus (2004), J. Bacteriol., 186, 570-574.
[Huo 2018] Huo, Y.; Zhan, Y.; Wang, Q.; Li, S.; Yang, S.; Nomura, C.T.; Wang, C.; Chen, S. Acetolactate synthase (AlsS) in Bacillus licheniformis WX-02 enzymatic properties and efficient functions for acetoin/butanediol and L-valine biosynthesis (2018), Bioprocess Biosyst. Eng., 41, 87-96 .
[Piao 2018] Piao, Z.; Wang, W.; Wei, Y.; Zonta, F.; Wan, C.; Bai, J.; Wu, S.; Wang, X.; Fang, J. Characterization of an acetohydroxy acid synthase mutant conferring tolerance to imidazolinone herbicides in rice (Oryza sativa) (2018), Planta, 247, 693-703 .
[Fang 2020] Fang, J.; Wan, C.; Wang, W.; Ma, L.; Wang, X.; Cheng, C.; Zhou, J.; Qiao, Y.; Wang, X. Engineering herbicide-tolerance rice expressing an acetohydroxyacid synthase with a single amino acid deletion (2020), Int. J. Mol. Sci., 21, 1265.